A biochemical reaction

[Equation]
3-(4-Hydroxyphenyl)pyruvate <=> 4-Hydroxyphenylacetaldehyde + CO2

[Compounds]
* CO2 (C00011, CO2)
* 3-(4-Hydroxyphenyl)pyruvate (C01179, C9H8O4)
* 4-Hydroxyphenylacetaldehyde (C03765, C8H8O2)

[Substrate-product pairs]
* 3-(4-Hydroxyphenyl)pyruvate / 4-Hydroxyphenylacetaldehyde (RC00506)

[Pathways]
* Tyrosine metabolism (map00350)
* Isoquinoline alkaloid biosynthesis (map00950)
* Biosynthesis of secondary metabolites (map01110)

This reaction is 4-hydroxyphenylpyruvate carboxy-lyase.
KEGG reaction R03341

[Enzymes]
* 4-hydroxyphenylpyruvate decarboxylase (EC 4.1.1.80)

[Cross-references]
* RHEA: 18700
